juvenile hormone III
Homo sapiens, Comparative Toxicogenomics Database, MeSH C036585

Interactions in context:
- juvenile hormone III binds to and results in increased activity of NR1H4 protein (PMID 15491415)
